Organism: Homo sapiens
Category: Metabolite Pathway / Metabolic

## Summary
Tasimelteon is a drug that is not metabolized by the human body as determined by current research and biotransformer analysis. Tasimelteon passes through the liver and is then excreted from the body mainly through the kidney.

## Proteins
Solute carrier organic anion transporter family member 1B1 (SLCO1B1, Q9Y6L6)

## Compounds and other labels in the diagram
Liver

## References
PMID 29126136, PMID 10358072, PMID 10601278, PMID 10644574

Pathway: Tasimelteon Drug Metabolism (SMP0130834, PW132502)